Recon3D flux-consistent model: Hyaluronan metabolism
Organism: Homo sapiens
5 reactions and 7 genes.

1. Beta-Glucuronidase, Lysosomal, EC 3.2.1.31
   Water + Hyaluronan → D-Glucuronate + Hyaluronan Degradation Product 1  (lysosome)
   Genes: GUSB or HYAL3
   Evidence: PMID 3468507, 3924735, 3987656

2. Beta-N-Acetylhexosaminidase, Lysosomal, EC 3.2.1.52
   Water + Hyaluronan Degradation Product 1 → N-Acetyl-D-Glucosamine + Hyaluronan Biosynthesis, Precursor 1  (lysosome)
   Genes: (HEXA and HEXB) or HEXA or HEXB
   Evidence: PMID 10336991, 11707436, 12562784

3. Beta-Glucuronidase, Lysosomal, EC 3.2.1.31
   2 Water + Hyaluronan Biosynthesis, Precursor 1 → N-Acetyl-D-Glucosamine + D-Glucuronate  (lysosome)
   Genes: GUSB
   Evidence: PMID 3468507, 3924735, 3987656

4. Hyaluronan Synthase, EC 2.4.1.212
   Uridine-5'-Diphosphate-N-Acetyl-Alpha-D-Glucosamine [cytosol] + Uridine-5'-Diphosphate-Glucuronate [cytosol] → 2 Proton [cytosol] + 2 Uridine Diphosphate [cytosol] + Hyaluronan Biosynthesis, Precursor 1 [extracellular space]
   Genes: HAS3 or HAS1 or HAS3 or HAS2
   Evidence: PMID 12512858, 8651928, 8798477, 8798544, 9083017

5. Hyaluronan Synthase, EC 2.4.1.212
   Hyaluronan Biosynthesis, Precursor 1 [extracellular space] + Uridine-5'-Diphosphate-N-Acetyl-Alpha-D-Glucosamine [cytosol] + Uridine-5'-Diphosphate-Glucuronate [cytosol] → 2 Proton [cytosol] + 2 Uridine Diphosphate [cytosol] + Hyaluronan [extracellular space]
   Genes: HAS3 or HAS1 or HAS3 or HAS2
   Evidence: PMID 12512858, 8651928, 8798477, 8798544, 9083017

Genes: GUSB, HYAL3, HAS3, HAS1, HAS2, HEXA, HEXB